Purine metabolism in Saccharomyces cerevisiae S288C
Subsystem of Smallbone2013 - Yeast metabolic model with modular rate law (BioModels BIOMD0000000472), a genome-scale metabolic model of Saccharomyces cerevisiae S288C. It holds 24 reactions.
The model assigns no subsystems; reactions are grouped by the KEGG pathway of their KEGG reaction, so a group may be only a fragment of its pathway.

1. adenosine kinase
   adenosine + ATP <=> ADP + AMP  (cell)

2. adenylate kinase
   AMP + ATP <=> 2 ADP  (cell)

3. adenylyl-sulfate kinase
   5'-adenylyl sulfate + ATP <=> 3'-phospho-5'-adenylyl sulfate + ADP  (cell)

4. nucleoside diphosphate kinase
   ATP + GDP <=> ADP + GTP  (cell)

5. phosphoribosylpyrophosphate amidotransferase
   L-glutamine + PRPP <=> 5-phosphoribosylamine + diphosphate + L-glutamate  (cell)

6. phosphoribosylglycinamidine synthetase
   5-phosphoribosylamine + ATP + L-glycine <=> 5-phospho-ribosyl-glycineamide + ADP + phosphate  (cell)

7. glycinamide ribotide transformylase
   10-formyl-THF + 5-phospho-ribosyl-glycineamide <=> 5'-phosphoribosyl-N-formylglycineamide + THF  (cell)

8. 5'-phosphoribosylformyl glycinamidine synthetase
   5'-phosphoribosyl-N-formylglycineamide + ATP + L-glutamine <=> 5'-phosphoribosyl-N-formylglycineamidine + ADP + L-glutamate + phosphate  (cell)

9. phopshoribosylaminoimidazole synthetase
   5'-phosphoribosyl-N-formylglycineamidine + ATP <=> 5'-phosphoribosyl-5-aminoimidazole + ADP + phosphate  (cell)

10. phosphoribosylaminoimidazole-carboxylase
   5'-phosphoribosyl-5-aminoimidazole + CO2 + ATP <=> phosphoribosyl-carboxy-aminoimidazole + ADP + phosphate  (cell)

11. phosphoribosyl amino imidazolesuccinocarbozamide synthetase
   ATP + L-aspartate + phosphoribosyl-carboxy-aminoimidazole <=> 5'-phosphoribosyl-4-(N-succinocarboxamide)-5-aminoimidazole + ADP + phosphate  (cell)

12. adenylosuccinate lyase (AICAR)
   5'-phosphoribosyl-4-(N-succinocarboxamide)-5-aminoimidazole <=> AICAR + fumarate  (cell)

13. phosphoribosylaminoimidazolecarboxamide formyltransferase
   10-formyl-THF + AICAR <=> phosphoribosyl-formamido-carboxamide + THF  (cell)

14. inosine monophosphate cyclohydrolase
   phosphoribosyl-formamido-carboxamide <=> IMP  (cell)

15. adenylosuccinate synthase
   GTP + IMP + L-aspartate <=> adenylo-succinate + GDP + phosphate  (cell)

16. adenylosuccinate lyase
   adenylo-succinate <=> AMP + fumarate  (cell)

17. IMP dehydrogenase
   IMP + NAD <=> NADH + xanthosine-5-phosphate  (cell)

18. GMP synthase
   ATP + L-glutamine + xanthosine-5-phosphate <=> AMP + diphosphate + GMP + L-glutamate  (cell)

19. guanylate kinase
   ATP + GMP <=> ADP + GDP  (cell)

20. pyruvate kinase
   ADP + phosphoenolpyruvate <=> ATP + pyruvate  (cell)

21. ribonucleoside-triphosphate reductase (ATP)
   ATP + TRX1 <=> dATP + TRX1 disulphide  (cell)

22. ribonucleotide reductase
   ADP + TRX1 <=> dADP + TRX1 disulphide  (cell)

23. ribonucleotide reductase
   GDP + TRX1 <=> dGDP + TRX1 disulphide  (cell)

24. deoxyguanylate kinase (dGMP:ATP)
   ADP + dGDP <=> ATP + dGMP  (cell)